Gcn1l1: innate immunity interactions
Curated in InnateDB. Organism: Mus musculus.

- Complex of 9 interactors (physical association). pull down, B cell, B-lymphoma cell line, PMID 21186367